Type: protein
Organism: Homo sapiens

Targets:
1. [this protein] stabilizes RNF187 by ubiquitination. PMID 25851810
2. [this protein] destabilizes STING1 by ubiquitination. PMID 32126128

Regulator: TRIM7
Identifier: Q9C029
Protein name: E3 ubiquitin-protein ligase TRIM7